Published model iRS1597: Fatty acid elongation
Organism: Arabidopsis thaliana
18 reactions and 6 genes.
The model file names no subsystems; reactions are grouped by the subsystem or pathway that their identifiers have in BiGG, VMH, KEGG or MetaCyc, so a group may be only a fragment of its pathway.

- CoA + 3-Oxohexanoyl-CoA ⇌ Acetyl-CoA + Butanoyl-CoA in the peroxisome. butanoyl-CoA:acetyl-CoA C-butanoyltransferase, encoded by PKT4 [AT1G04710] or PKT3 [AT2G33150] or KAT5 [AT5G48880] or ACAT2 [AT5G48230].
- CoA + 3-Oxodecanoyl-CoA ⇌ Acetyl-CoA + Octanoyl-CoA in the peroxisome. Octanoyl-CoA:acetyl-CoA C-acyltransferase, encoded by PKT4 [AT1G04710] or (PKT3 [AT2G33150] and KAT5 [AT5G48880]).
- CoA + 3-Oxotetradecanoyl-CoA ⇌ Acetyl-CoA + Lauroyl-CoA in the peroxisome. Lauroyl-CoA:acetyl-CoA C-acyltransferase, encoded by PKT4 [AT1G04710] or PKT3 [AT2G33150] or KAT5 [AT5G48880].
- CoA + 3-Oxopalmitoyl-CoA ⇌ Acetyl-CoA + Tetradecanoyl-CoA in the peroxisome. myristoyl-CoA:acetylCoA C-myristoyltransferase, no gene assigned.
- CoA + 3-Oxododecanoyl-CoA ⇌ Acetyl-CoA + Decanoyl-CoA in the peroxisome. Decanoyl-CoA:acetyl-CoA C-acyltransferase, encoded by PKT4 [AT1G04710] or (PKT3 [AT2G33150] and KAT5 [AT5G48880]).
- CoA + 3-Oxooctanoyl-CoA ⇌ Acetyl-CoA + Hexanoyl-CoA in the peroxisome. Hexanoyl-CoA:acetyl-CoA C-acyltransferase, encoded by PKT4 [AT1G04710] or (PKT3 [AT2G33150] and KAT5 [AT5G48880]).
- H2O + 2-trans-Dodecenoyl-CoA ⇌ (S)-3-Hydroxydodecanoyl-CoA in the peroxisome. (S)-3-Hydroxydodecanoyl-CoA hydro-lyase, no gene assigned.
- NADH + H+ + 3-Oxododecanoyl-CoA ⇌ NAD+ + (S)-3-Hydroxydodecanoyl-CoA in the peroxisome. (S)-3-hydroxydodecanoyl-CoA:NAD+ oxidoreductase, encoded by MFP2 [AT3G06860] and AIM1 [AT4G29010].
- NADH + H+ + 3-Oxopalmitoyl-CoA ⇌ NAD+ + (S)-3-Hydroxyhexadecanoyl-CoA in the peroxisome. (S)-3-Hydroxyhexadecanoyl-CoA:NAD+ oxidoreductase, encoded by MFP2 [AT3G06860] and AIM1 [AT4G29010].
- H2O + trans-Hexadec-2-enoyl-CoA ⇌ (S)-3-Hydroxyhexadecanoyl-CoA in the peroxisome. (S)-3-Hydroxyhexadecanoyl-CoA hydro-lyase, no gene assigned.
- NADH + H+ + 3-Oxotetradecanoyl-CoA ⇌ NAD+ + (S)-3-Hydroxytetradecanoyl-CoA in the peroxisome. (S)-3-Hydroxytetradecanoyl-CoA:NAD+ oxidoreductase, encoded by MFP2 [AT3G06860] and AIM1 [AT4G29010].
- H2O + trans-Tetradec-2-enoyl-CoA ⇌ (S)-3-Hydroxytetradecanoyl-CoA in the peroxisome. (S)-3-Hydroxytetradecanoyl-CoA hydro-lyase, no gene assigned.
- NADH + H+ + 3-Oxodecanoyl-CoA ⇌ NAD+ + (S)-Hydroxydecanoyl-CoA in the peroxisome. (S)-hydroxydecanoyl-CoA:NAD+ oxidoreductase, encoded by MFP2 [AT3G06860] and AIM1 [AT4G29010].
- H2O + trans-Dec-2-enoyl-CoA ⇌ (S)-Hydroxydecanoyl-CoA in the peroxisome. (S)-Hydroxydecanoyl-CoA hydro-lyase, no gene assigned.
- NADH + H+ + 3-Oxooctanoyl-CoA ⇌ NAD+ + (S)-Hydroxyoctanoyl-CoA in the peroxisome. (S)-hydroxyoctanoyl-CoA:NAD+ oxidoreductase, encoded by MFP2 [AT3G06860] and AIM1 [AT4G29010].
- H2O + trans-Oct-2-enoyl-CoA ⇌ (S)-Hydroxyoctanoyl-CoA in the peroxisome. (S)-Hydroxyoctanoyl-CoA hydro-lyase, no gene assigned.
- NADH + H+ + 3-Oxohexanoyl-CoA ⇌ NAD+ + (S)-Hydroxyhexanoyl-CoA in the peroxisome. (S)-hydroxyhexanoyl-CoA:NAD+ oxidoreductase, encoded by MFP2 [AT3G06860] and AIM1 [AT4G29010].
- H2O + trans-Hex-2-enoyl-CoA ⇌ (S)-Hydroxyhexanoyl-CoA in the peroxisome. (S)-Hydroxyhexanoyl-CoA hydro-lyase, no gene assigned.